Organism: Homo sapiens

Receptors in cell-cell communication lists:
FA2H (Fatty acid 2-hydroxylase): listed by Cellinker (via LIANA)
GABBR1 (Gamma-aminobutyric acid type B receptor subunit 1): listed by Cellinker (via LIANA)
SLC3A2 (Amino acid transporter heavy chain SLC3A2): listed by Cellinker (via LIANA)
TMEM161A (Transmembrane protein 161A): listed by Cellinker (via LIANA)
TTYH1 (Protein tweety homolog 1): listed by Cellinker (via LIANA)
YIF1A (Protein YIF1A): listed by Cellinker (via LIANA)
YIF1B (Protein YIF1B): listed by Cellinker (via LIANA)

Ligand: GPR37
Protein name: Prosaposin receptor GPR37